ADTN
Rattus norvegicus, Comparative Toxicogenomics Database, MeSH C011639

Effects on cell and tissue processes:
- 2,3,4,5-Tetrahydro-7,8-dihydroxy-1-phenyl-1H-3-benzazepine affects the reaction [ADTN results in decreased excitatory postsynaptic potential], in Nucleus Accumbens, Neurons, Afferent, Synapses (PMID 8774428)
- ADTN results in decreased excitatory postsynaptic potential, in Nucleus Accumbens, Neurons, Afferent, Synapses (PMID 8774428)
- SCH 23390 affects the reaction [2,3,4,5-Tetrahydro-7,8-dihydroxy-1-phenyl-1H-3-benzazepine affects the reaction [ADTN results in decreased excitatory postsynaptic potential]], in Nucleus Accumbens, Neurons, Afferent, Synapses (PMID 8774428)
- ADTN results in increased glycosylation, in Hippocampus (PMID 6148936)
- ADTN results in increased glycosylation, in Corpus Striatum (PMID 6148936)
- ADTN results in increased glycosylation, in Neocortex (PMID 6148936)
